alfuzosin
Bos taurus, Comparative Toxicogenomics Database, MeSH C047638

Alfuzosin binds to protein:
- ADRA1A (PMID 9294627)
